S-methyl-5-thio-α-D-ribose 1-phosphate degradation I

Organisms with evidence: Solanum lycopersicum, Klebsiella pneumoniae, Klebsiella oxytoca, Homo sapiens, Bacillus subtilis, Bacillus subtilis, Mus musculus, Arabidopsis thaliana, Lupinus luteus, Oryza sativa
Source: PlantCyc 17.0

Steps:
1. S-methyl-5-thio-α-D-ribose 1-phosphate <=> S-methyl-5-thio-D-ribulose 1-phosphate (EC 5.3.1.23)
   enzyme: 5-methylthioribose-1-phosphate isomerase [Arabidopsis thaliana], encoded by AT2G05830; evidence: PMID 21540433. Note: The MTI1 enzyme in Arabidopsis thaliana col participates in methioine recycling and salvage pathways. Like other enzymes that catalyze this isomerization reaction, MTI1 was originally predicted to be a eukaryotic translation initiation factor eIF-2B family protein. But, functional complementation of a yeast strain deficient in 5-methylthioribose-1-phosphate isomerase actvity demonstrates that MTI1 is capable of catalyzing this reaction (5.3.1.23).
2. S-methyl-5-thio-D-ribulose 1-phosphate => 5-(methylsulfanyl)-2,3-dioxopentyl 1-phosphate + H2O (EC 4.2.1.109)
   enzyme: 5-methylthioribulose-1-phosphate dehydratase [Arabidopsis thaliana], encoded by AT5G53850; evidence: PMID 21540433. Note: DEP1 is a multifunctional enzyme in Arabidopsis thaliana col. Based on functional complementation experiments, it appears to carry out three separate reactions that are catalyzed by a total of two or three individual proteins in other species. This is supported by sequence analyses that show that the N-terminal portion of the protein has similarity to known methylthioribulose-1-phosphate dehydratases (4.2.1.109) whereas the C-terminal portion of DPE1 resembles the enolase/phosphatases (5.3.2.5 / 3.1.3.87) identified in other species.
3. 5-(methylsulfanyl)-2,3-dioxopentyl 1-phosphate => H+ + 2-hydroxy-5-(methylsulfanyl)-3-oxopent-1-enyl 1-phosphate (EC 5.3.2.5)
   enzyme: 2,3-diketo-5-methylthio-1-phosphopentane enolase [Arabidopsis thaliana], encoded by AT5G53850; evidence: PMID 21540433. Note: DEP1 is a multifunctional enzyme in Arabidopsis thaliana col. Based on functional complementation experiments, it appears to carry out three separate reactions that are catalyzed by a total of two or three individual proteins in other species. This is supported by sequence analyses that show that the N-terminal portion of the protein has similarity to known methylthioribulose-1-phosphate dehydratases (4.2.1.109) whereas the C-terminal portion of DPE1 resembles the enolase/phosphatases (5.3.2.5 / 3.1.3.87) identified in other species.
4. 2-hydroxy-5-(methylsulfanyl)-3-oxopent-1-enyl 1-phosphate + H2O => 1,2-dihydroxy-5-(methylsulfanyl)pent-1-en-3-one + phosphate (EC 3.1.3.87)
   enzyme: 2-hydroxy-3-keto-5-methylthio-phosphopentene phosphatase [Arabidopsis thaliana], encoded by AT5G53850; evidence: PMID 21540433. Note: DEP1 is a multifunctional enzyme in Arabidopsis thaliana col. Based on functional complementation experiments, it appears to carry out three separate reactions that are catalyzed by a total of two or three individual proteins in other species. This is supported by sequence analyses that show that the N-terminal portion of the protein has similarity to known methylthioribulose-1-phosphate dehydratases (4.2.1.109) whereas the C-terminal portion of DPE1 resembles the enolase/phosphatases (5.3.2.5 / 3.1.3.87) identified in other species.
5. 1,2-dihydroxy-5-(methylsulfanyl)pent-1-en-3-one + dioxygen => H+ + 4-(methylsulfanyl)-2-oxobutanoate + formate (EC 1.13.11.54)
   enzyme: acireductone dioxygenase [iron(II)-requiring] [Oryza sativa], encoded by G-9728; evidence: PMID 16297065. Note: A rice gene with sequence similarities with the Klebsiella oxytoca gene ARD was isolated from a screen using deepwater rice plants. The gene product was heterologously expressed in E. coli where it was shown to encode an enzyme with acireductone dioxygenase activity. The E. coli-expressed holo-enzyme preferentially binds Fe2+ rather than Ni2+ indicating that the on-pathway (S-methyl-5-thio-α-D-ribose 1-phosphate degradation I) is favored to the off-pathway (3-methylthiopropanoate biosynthesis). It is worth mentioning, however, that in the presence of Ni2+ the enzyme does catalyze the 1,2-dihydroxy-5-(methylsulfanyl)pent-1-en-3-one + dioxygen => H+ + 3-(methylsulfanyl)propanoate + formate + carbon monoxide reaction [this was assessed using the model substrate 1,2-dihydroxy-3-ketopent-1-ene (DHKP) as the natural substrate is not synthetically available]. The ultrastructure of the protein has been studied by dynamic light scattering and indicates that holo-Fe(II)-ARD1 forms a stable trimeric complex with a radius ranging from 3.456 to 4.354 nm. The kinetic characteristics of the complex have been determined. The gene appears to be under regulation by ethylene in the youngest internode of deepwater rice.
6. L-glutamine + 4-(methylsulfanyl)-2-oxobutanoate <=> 2-oxoglutaramate + L-methionine (EC 2.6.1.117)
   enzyme: Aminotransferase ALD1, chloroplastic, encoded by ALD1 (AT2G13810.1)
   enzyme: Aromatic aminotransferase ISS1, encoded by AT1G80360
   enzyme: L-glutamine--4-(methylsulfanyl)-2-oxobutanoate aminotransferase, encoded by AT1G77670
7. 2-oxoglutaramate + H2O => 2-oxoglutarate + ammonium (EC 3.5.1.3, 3.5.1.111)
   no enzyme is linked to this step in the database

Genes (6): AT2G05830, AT5G53850, G-9728, ALD1, AT1G80360, AT1G77670

Identifier: PWY-4361
Pathway class: S-methyl-5-thio-α-D-ribose 1-phosphate Degradation
Part of: L-methionine salvage cycle II (plants); L-methionine salvage cycle I (bacteria and plants)
Linked pathways: L-methionine -> S-adenosyl-L-methionine biosynthesis; 1,2-dihydroxy-5-(methylsulfanyl)pent-1-en-3-one -> 3-methylthiopropanoate biosynthesis
Expected taxonomic range: Archaea; Bacteria; Embryophyta
References: PMID 12022921, 3906034, 8694776, 2854458, 17352497, 7852397, 12022880, 11371200, 16297065, 19946895

Summary:
General Background Polyamines, organic molecules with multiple amino groups, are critical for proper regulation of the cell cycle, and are synthesized in large amounts in rapidly growing cells. During polyamine synthesis L-methionine is consumed through the utilization of S-adenosyl-L-methionine (SAM), in a reaction that releases S-methyl-5'-thioadenosine (MTA) (see the pathway spermidine biosynthesis I for an example). MTA is a strong inhibitor of polyamine biosynthesis and transmethylation reactions, and its concentration is tightly regulated. This control is achieved through the methionine salvage I (bacteria and plants) pathway, where MTA is recycled through a series of reactions that convert its 5-methylthio-D-ribose moiety to L-methionine. About This Pathway The methionine salvage pathway is found in a wide variety of organisms, including bacteria, protozoa, plants and mammals. It has been partially characterized for a number of organisms, including rat [PMID 7852397, 7068632, 7007366], plants, yeast [PMID 3906034], bacteria and protozal parasites [PMID 8585735, 11443076]. The best characterized pathway is from the Gram-negative bacterium Klebsiella pneumoniae [PMID 8694776, 11371200, 9880484, 7852397, 8227039]. However, the initial steps of the methionine salvage pathway, between S-methyl-5'-thioadenosine (MTA) and 5-methylthioribulose-1-phosphate (MTRP), are different between microorganisms (such as the bacteria Klebsiella pneumoniae [PMID 8694776] and Bacillus subtilis [PMID 12022921]), protozoa (such as Giardia intestinalis and Plasmodium falciparum [PMID 2854458]) and mammalian cells. This pathway shows the methionine salvage pathway utilized by most bacteria. In all cases, MTRP is subsequently recycled to L-methionine by the same route. This metabolic differences in the first step of the pathway are being exploited for developing new drugs targeted against pathogenic microorganisms that utilize the MTA nucleosidase-MTR kinase pathway [PMID 2854458, 2153115, 1929327]. MTRP is coverted to 5-(methylthio)-2,3-dioxopentyl phosphate by the extraction of a water molecule, and the later is converted to 1,2-dihydroxy-5-(methylthio)pent-1-en-3-one by the enzyme 2,3-diketo-5-methylthiopentyl-1-phosphate enolase, which at least in some strains, such as Bacillus subtilis, is a member of the RubisCO protein family [PMID 17352497]. 1,2-dihydroxy-5-(methylthio)pent-1-en-3-one can be oxidized to 2-oxo-4-methylthiobutanoate (KMTB) non-enzymatically in the presence of air [PMID 7852397]. However, in the cell this reaction is catalyzed by the enzyme acireductone dioxygenase [Ni(II)-requiring] [PMID 11371200, 9880484]. It is yet unknown whether the non-enzymatic reaction occurs in vivo [PMID 7852397]. 1,2-dihydroxy-5-(methylthio)pent-1-en-3-one can also be oxidized to formate and 3-S-methylmercaptopropionate, which is a shunt of the methionine salvage pathway (see methylthiopropionate biosynthesis) [PMID 11371200, 9880484, 7852397]. Interestingly, the two reactions are catalyzed by enzymes that share a common polypeptide sequence and differ only in the metal ion present. The Fe-ARD enzyme catalyzes the conversion to 2-oxo-4-methylthiobutanoate, while the Ni-ARD enzyme produces 3-S-methylmercaptopropionate [PMID 12022880]. The purpose of this off-pathway reaction is yet unknown; it may, however, provide a mechanism for regulating L-methionine levels in vivo [PMID 11371200]. This Pathway in Plants: In plants, this methionine recycling pathway is known as the MTA or Yang Cycle. While studying the production of ethylene in apple fruit tissue, Baur and Yang noted that, although methionine was in quantities sufficient for the production of ethylene only for a few hours, ethylene was being produced for months. Since no volatile sulfur was detected, it was postulated that it was recycled to replenish the methionine pool. It was later shown that the methylthio group of MTA was recycled to methionine via 5'-methylthioribose (MTR) and 5'-methylthioribose-1-phosphate (MTR-1-P). It was initially thought that this methylthio group was transferred to a four carbon acceptor molecule such as homoserine to regenerate methionine. Later studies however showed that in plants, like in yeast cells, rat liver and bacterial extracts, the ribose moiety of MTA was also incorporated into the 2-aminobutyrate moiety of methionine. In animals, MTA is also recycled to methionine but not through the production of MTR. Instead, MTA is phosphorolytically cleaved by MTA phosphorylase (EC 2.4.2.28) to yield MTR-1-P. Although the participation of α-keto-γ-methylthiobutyric acid (KMB) as an intermediate in the Yang Cycle has been demonstrated in avocado extracts, little is known of the exact nature of the intermediates involved in the rest of the cycle. Key Notes on the plant Enzymes: Few enzymes have been characterized in plants for this pathway, and even fewer have been characterized with nucleic and/or protein sequences. The section of the pathway from SAM to MTR is fairly well characterized with enzymes purified from several species: methionine-adenosyltransferases (SAM), ACC synthases, MTA nucleosidases and MTR kinases. The latter part of the pathway, leading to the formation of KMB, has proven elusive. The conversion of KMB to methionine appears to occur rapidly as KMB does not seem to accumulate in plants. Recently, an enzyme from rice catalyzing the Fe2+-acireductone dioxygenase step (EC 1.13.11.54) has been isolated. This enzyme appears to have a preference for Fe2+ rather than Ni2+ suggesting the enzyme might be involved mostly in the methionine salvage I (bacteria and plants) rather than the shunt pathway producing the cytotoxic compound 3-S-methylthiopropionate (methylthiopropionate biosynthesis) [PMID 16297065]. Review: [PMID 19946895]
